Pathway figure: Effect of acetylcholine released from cholinergic neuron on heart, visceral smooth muscles and the brain
Paper: Direct modulation of TRPC ion channels by Gα proteins. Hana Kang, et al. Front Physiol. 2024;15(NA). PMC10880550, F1
Automatic matches of the figure's words to Homo sapiens gene names (unchecked): TRPC4, TRPC5, KCNQ2

Caption: The effect of acetylcholine released from cholinergic neuron on heart, visceral smooth muscles and the brain. The vagus nerve acts on the heart to reduce heart rate and reduce cardiac contractility. One of its important actions is to cause hyperpolarization and reduce heart rate through Gi/o protein βγ subunits. In the GI smooth muscle, it activates mIcat cation channels through Gi/o protein alpha subunit, causing depolarization and increasing the frequency of pacemaker potential and contraction. In addition, cholinergic nerves increase neuronal excitability by suppressing M current (IM) at the superior cervical ganglion sympathetic neurons. Later, the molecular candidate for each ion channels were identified as GIRK(Kir3), TRPC4/5 and KCNQ2/3. An emphasis on the role of TRPC in the Gi signaling pathway should be considered in the brain, as well as M channels and GIRK channels
